Organism: Homo sapiens

Steps:

Reaction 1: Defective ABCC9 (in KCNJ11:ABCC9) does not transport K+ from extracellular region to cytosol
Failed reaction: it does not take place, and no products form. Normal inputs: K+
Compartment: extracellular region
Defective catalyst: ABCC9 mutants:KCNJ11 [plasma membrane], lacking its normal inward rectifier potassium channel activity
ATP-binding cassette sub-family C member 9 (ABCC9) forms cardiac and smooth muscle-type KATP channels with ATP-sensitive inward rectifier potassium channel 11 (KCNJ11). KCNJ11 forms the channel pore while ABCC9 is required for activation and regulation. Inward rectifier potassium channels favour the flow of potassium into the cell rather than out of it. Defects in ABCC9 can cause dilated cardiomyopathy 10 (CMD10: MIM:608569), a disorder characterised by ventricular dilation and impaired systolic function, resulting in congestive heart failure and arrhythmia. Mutations causing CMD10 are L1524Kfs*5 and A1513T (Bienengraeber et al. 2004). Defects in ABCC9 can also cause familial atrial fibrillation 12 (ATFB12; MIM:614050), characterised by disorganized atrial electrical activity and ineffective atrial contraction resulting in blood stasis in the atria and reduces ventricular filling. It can result in palpitations, syncope, thromboembolic stroke, and congestive heart failure. A mutation causing ATFB12 is T1547I (Olson et al. 2007). Defects in ABCC9 can also cause hypertrichotic osteochondrodysplasia (Cantu syndrome; MIM:239850), a rare disorder characterised by congenital hypertrichosis, neonatal macrosomia, a distinct osteochondrodysplasia and cardiomegaly. Mutations causing Cantu syndrome include (van Bon et al. 2012, Harakalova et al. 2012).
Where:
  ABCC9 mutants:KCNJ11 = complex of ABCC9 mutants, KCNJ11
  ABCC9 mutants = any of ABCC9 L1524Kfs*5, ABCC9 T1547I, ABCC9 A1513T, ABCC9 C1043Y, ABCC9 H60Y, ABCC9 R1116H, ABCC9 R1154Q, ABCC9 R1154W, ABCC9 S1020P
  ABCC9 L1524Kfs*5: with Replacement of residues 1524 to 1527 by KCGV
Evidence (PubMed): 17245405, 15034580, 22610116, 22608503

Participating genes (2): ABCC9, KCNJ11

Name of the pathway: Defective ABCC9 causes CMD10, ATFB12 and Cantu syndrome
Reactome R-HSA-5678420

Parent pathway: ABC transporter disorders

ATP-binding cassette sub-family C member 9 (ABCC9) forms cardiac and smooth muscle-type KATP channels with ATP-sensitive inward rectifier potassium channel 11 (KCNJ11). KCNJ11 forms the channel pore while ABCC9 is required for activation and regulation (Babenko et al. 1998, Tammaro & Ashcroft 2007). Inward rectifier potassium channels favor the flow of potassium into the cell rather than out of it. KATP channels open and close in response to intracellular changes in the ADP/ATP ratio, thereby linking the metabolic state of the cell to its membrane potential. Inhibition of KATP channel activity causes membrane depolarization and thereby activation of voltage-dependent Ca2+ channels, leading to Ca2+ influx and a rise in intracellular Ca2+ concentration. Correct maintenance of calcium balance is essential for the normal functioning of the heart.
Defects in ABCC9 can cause dilated cardiomyopathy 10 (CMD10: MIM:608569), a disorder characterised by ventricular dilation and impaired systolic function, resulting in congestive heart failure and arrhythmia (Bienengraeber et al. 2004). Defects in ABCC9 can also cause familial atrial fibrillation 12 (ATFB12; MIM:614050), characterised by disorganized atrial electrical activity and ineffective atrial contraction resulting in blood stasis in the atria and reduces ventricular filling. It can result in palpitations, syncope, thromboembolic stroke, and congestive heart failure (Olson et al. 2007). Defects in ABCC9 can also cause hypertrichotic osteochondrodysplasia (Cantu syndrome; MIM:239850), a rare disorder characterised by congenital hypertrichosis, neonatal macrosomia, a distinct osteochondrodysplasia and cardiomegaly (van Bon et al. 2012, Harakalova et al. 2012).
Evidence (PubMed): 17245405, 9831708, 15034580, 17855752, 22610116, 22608503